MNXR129488: aldose reductase

Reaction: H(+) (MNXM1) + L-xylose (MNXM734858) + NADPH (MNXM738702) = NADP(+) (MNXM5) + xylitol (MNXM737068)
Mass and charge balanced.
Compounds:
- H(+) (MNXM1; mnx:PROTON), H, charge 1, SMILES [H+]
- L-xylose (MNXM734858; chebi:17979), C5H10O5, charge 0, SMILES O=C[C@@H](O)[C@H](O)[C@@H](O)CO
- NADPH (MNXM738702; chebi:57783), C21H26N7O17P3, charge -4, SMILES NC(=O)C1=CN([C@@H]2O[C@H](COP(=O)([O-])OP(=O)([O-])OC[C@H]3O[C@@H](N4C=NC5=C4N=CN=C5N)[C@H](OP(=O)([O-])[O-])[C@@H]3O)[C@@H](O)[C@H]2O)C=CC1
- NADP(+) (MNXM5; chebi:58349), C21H25N7O17P3, charge -3, SMILES NC(=O)C1=CC=C[N+]([C@@H]2O[C@H](COP(=O)([O-])OP(=O)([O-])OC[C@H]3O[C@@H](N4C=NC5=C4N=CN=C5N)[C@H](OP(=O)([O-])[O-])[C@@H]3O)[C@@H](O)[C@H]2O)=C1
- xylitol (MNXM737068; chebi:17151), C5H12O5, charge 0, SMILES OC[C@@H](O)[C@H](O)[C@@H](O)CO
EC numbers: 1.1.1.21 (aldose reductase)

The same reaction in each source database:
- SABIO-RK 10159: H+ + NADPH + L-Xylose = NADP+ + Xylitol
